MNXR192810: GDP-alpha-D-mannose:alpha-D-mannopyranosyl-(1->3)-alpha-D-galactopyranosyl-diphospho-ditrans,octacis-undecaprenol 2II-alpha-mannosyltransferase

Reaction: GDP + G13160 = G13159 + GDP-D-mannose
Not balanced or not checked.
Compounds:
- GDP (MNXM1103287; keggG:G10620)
- G13160 (MNXM1135792; keggG:G13160)
- G13159 (MNXM1135791; keggG:G13159)
- GDP-D-mannose (MNXM731352; keggG:G10614)
EC numbers: 2.4.1.380 (GDP-Man:alpha-D-Man-(1->3)-alpha-D-Gal diphosphoundecaprenol alpha-1,2-mannosyltransferase)

The same reaction in each source database:
- KEGG R12742 (GDP-alpha-D-mannose:alpha-D-mannopyranosyl-(1->3)-alpha-D-galactopyranosyl-diphospho-ditrans,octacis-undecaprenol 2II-alpha-mannosyltransferase): GDP-D-mannose + G13159 <=> GDP + G13160
